Neuroinflammation (part 2 of 2)
Parkinson's Disease Map. Organism: Homo sapiens.

225. FYN [microglia] => FYN {phosphorylated, active} [microglia] (requires TNFRSF1A [microglia], TLR4 [microglia]; PMID 26157004)
226. PRKCD [microglia] => PRKCD {phosphorylated} [microglia] (catalysed by FYN {phosphorylated, active} [microglia]; PMID 26157004)
227. PRKCD {phosphorylated} [microglia] activates MAPK cascade [microglia] (PMID 26157004)
228. Ca2+ [microglia] activates Calcineurin [microglia] (PMID 19812374)
229. P2RY6 {active} [microglia] => P2RY6 {active} [microglia] (catalysed by UDP; PMID 21317391)
230. P2RY6 {active} [microglia] activates phagocytosis [microglia] (PMID 24395130, 24646669, 24838858, 17410128)
231. P2RY6 {active} [microglia] activates Calcineurin [microglia] (PMID 21317391)
232. DAMP and PAMP signalling [microglia] activates TLR3 [microglia] (PMID 19840553)
233. DAMP and PAMP signalling [microglia] activates TLR2 [microglia] (PMID 19840553)
234. DAMP and PAMP signalling [microglia] activates TLR4 [microglia] (PMID 19840553)
235. TLR3 [microglia] activates NFkB cascade [microglia] (PMID 19840553)
236. TLR3 [microglia] activates MAPK cascade [microglia] (PMID 20303880)
237. TLR2 [microglia] + TICAM1 [microglia] => TLR2:TICAM1 [microglia] (association; PMID 25522431)
238. TLR2 [microglia] activates NFkB cascade [microglia] (PMID 26272943)
239. TLR2 [microglia] activates NFkB cascade [microglia] (PMID 19840553)
240. TLR2 [microglia] inhibits NR4A1 [microglia] (PMID 27889907)
241. TLR2 [microglia] activates MAPK cascade [microglia] (PMID 20303880, 17166628)
242. TLR2 [microglia] activates RELA [microglia] (PMID 25908255)
243. TLR2:TICAM1 [microglia] activates RELA [microglia] (PMID 25522431)
244. glutathione [microglia] + RELA [microglia] => glutathione:RELA [microglia] (association; inhibited by GLRX [microglia]; PMID 27224303)
245. RELA [microglia] => RELA [nucleus] (transport; requires MYD88 Homodimer (MYD88) [microglia]; PMID 25969543)
246. NFKB1 [nucleus] + RELA [nucleus] => TF NFKB (RELA:NFKB1) {active} [nucleus] (PMID 25522431, 25969543)
247. RELA [nucleus] activates FYN mRNA [nucleus] (PMID 26157004)
248. FYN mRNA [nucleus] activates FYN [microglia] (PMID 26157004)
249. TLR4 [microglia] activates NFkB cascade [microglia] (PMID 25907448)
250. TLR4 [microglia] activates IKBKB [microglia] (PMID 27224303)
251. TLR4 [microglia] activates JNK (MAPK9:MAPK10:MAPK8) [microglia] (PMID 27224303)
252. TLR4 [microglia] inhibits NR4A1 [microglia] (PMID 27889907)
253. TLR4 [microglia] + LPS => TLR4:LPS [microglia] (association; PMID 27404846)
254. TLR4 [microglia] activates MAPK cascade [microglia] (PMID 20303880)
255. TLR4 [microglia] activates NFkB cascade [microglia] (PMID 24927544, 24661004, 19840553, 22594666, 21552986)
256. TLR4 [microglia] + TICAM1 [microglia] => TLR4:TICAM1 [microglia] (association; PMID 25522431)
257. IKBKB [microglia] activates TF NR4A2:RCOR1:EHMT2 (RCOR1:EHMT2:NR4A2) {active} [nucleus] (PMID 27224303)
258. TF NR4A2:RCOR1:EHMT2 (RCOR1:EHMT2:NR4A2) {active} [nucleus] activates GLRX mRNA [nucleus] (PMID 27224303)
259. JNK (MAPK9:MAPK10:MAPK8) [microglia] activates GLRX mRNA [nucleus] (PMID 27224303)
260. TLR4:LPS [microglia] activates Type I IFN (PMID 27404846)
261. Type I IFN activates IFNAR (IFNAR2:IFNAR1) [microglia] (PMID 27404846)
262. IFNAR (IFNAR2:IFNAR1) [microglia] activates type I IFN signaling [microglia] (PMID 27404846)
263. type I IFN signaling [microglia] activates STAT3 {phosphorylated, active} [microglia] (PMID 27404846)
264. type I IFN signaling [microglia] activates IRF7 mRNA [nucleus] (PMID 27404846)
265. type I IFN signaling [microglia] activates inflammatory response [microglia] (PMID 27404846)
266. type I IFN signaling [microglia] activates activated microglia M1 [microglia] (PMID 27404846)
267. TLR4:TICAM1 [microglia] activates RELA [microglia] (PMID 25522431)
268. HSPD1 [mitochondrion] => HSPD1 [neuron] (transport; PMID 24886419)
269. HSPD1 [neuron] => HSPD1 (transport; PMID 24886419)
270. HSPD1 activates TLR4 [microglia] (PMID 18322079, 24886419)
271. HSPD1 may trigger TLR4 [microglia]
272. CD22 [neuron] activates PTPRC (PMID 15095367)
273. PTPRC activates resting microglia M0 (PMID 15095367)
274. resting microglia M0 activates neuron projection maintenance (PMID 23312512)
275. resting microglia M0 => activated microglia M2 (catalysed by IL4 [resting microglia]; PMID 19655259, 24597893, 19269040, 23506036)
276. activated microglia M2 activates GDNF (PMID 21234362)
277. activated microglia M2 activates NTF3 (PMID 19840553)
278. activated microglia M2 activates TGFB1 [resting microglia] (PMID 23386811)
279. activated microglia M2 activates wound healing (PMID 23386811, 23506036)
280. activated microglia M2 activates phagocytosis (PMID 19655259, 23386811)
281. activated microglia M2 activates IL10 [resting microglia] (PMID 23386811)
282. activated microglia M2 activates BDNF (PMID 19840553)
283. activated microglia M2 activates NGF (PMID 23386811)
284. GDNF activates neurotrophin production (PMID 21234362)
285. NTF3 activates neurotrophin production (PMID 19840553)
286. NTF3 activates neurotrophic activity (PMID 27590141)
287. activated microglia M1 [resting microglia] => activated microglia M2 (catalysed by SOCS3 [resting microglia], SOCS1 [resting microglia], NFE2L2 cascade [resting microglia], naringin [resting microglia], NR3C1:glucocorticoid [resting microglia], PPARG [resting microglia], ARG1 [resting microglia], TGFB1 [resting microglia], IL10 [resting microglia], IL13 [resting microglia], IL4 [resting microglia], FOXA2 [resting microglia]; PMID 19655259, 21467220, 24889886, 23386811, 25463515, 24597893, 25317167, 19269040, 25759364, 23506036, 24963276)
288. BDNF activates neurotrophin production (PMID 19840553)
289. NGF activates neurotrophin production (PMID 23386811)
290. CD200 [neuron] activates CD200R1 (PMID 15187158)
291. CD200R1 activates resting microglia M0 (PMID 24198718, 20234358)
292. FAS [neuron] => FAS {active}:FADD [neuron] (catalysed by FASLG; PMID 16129703, 20303880)
293. CX3CL1 [neuron] activates CX3CR1 (PMID 23077045, 14607932)
294. CX3CR1 activates resting microglia M0 (PMID 19627440, 16732273, 19840553)
295. CD47 [neuron] activates SIRPA (PMID 17070842)
296. SIRPA activates resting microglia M0 (PMID 16339510)
297. SEMA3A [neuron] => SEMA3A (transport; PMID 16467521)
298. SEMA3A activates NXPH1:PLXNA1 (PLXNA1:NRP1) [microglia] (PMID 25386118, 16467521)
299. NXPH1:PLXNA1 (PLXNA1:NRP1) [microglia] activates apoptosis [microglia] (PMID 16467521)
300. MPTP activates Type I IFN (PMID 27404846)
301. substance P activates NADPH oxidase complex (CYBA:CYBB:RAC1 {GTP}:NCF4:RAC2 {GTP}:NCF2 {phosphorylated}:NCF1 {phosphorylated}) {active} [microglia] (PMID 25209287)
302. apocynin inhibits NADPH oxidase complex (CYBA:CYBB:RAC1 {GTP}:NCF4:RAC2 {GTP}:NCF2 {phosphorylated}:NCF1 {phosphorylated}) {active} [microglia] (PMID 25140304)
303. nitrite => nitrite radical (catalysed by MPO [astrocyte]; PMID 19296921, 24455696)
304. TAC1 activates NADPH oxidase complex (CYBA:CYBB:RAC1 {GTP}:NCF4:RAC2 {GTP}:NCF2 {phosphorylated}:NCF1 {phosphorylated}) {active} [microglia] (PMID 25209287)
305. TAC1 + CYBB [microglia] => CYBB:TAC1 [microglia] (association; PMID 25209287)
306. complement receptor 3 (ITGB2:ITGAM) [microglia] activates SRC [microglia] (PMID 28978491)
307. SRC [microglia] activates ERK1 and ERK2 cascade [microglia] (PMID 28978491)
308. NADPH oxidase complex {active} [astrocyte] activates superoxide (PMID 20303880)
309. RAC1 {GDP} [microglia] => RAC1 {GTP} [microglia] (PMID 22503440, 21232086)
310. CD14 [microglia] activates TLR4 [microglia] (PMID 23734099)
311. NRP1 [microglia] + PLXNA1 [microglia] => NXPH1:PLXNA1 (PLXNA1:NRP1) [microglia] (association; PMID 16467521)
312. K+ [microglia] inhibits NLRP3 inflammasome complex [microglia] (PMID 20168318)
313. rotenone [microglia] activates NADPH oxidase complex (CYBA:CYBB:RAC1 {GTP}:NCF4:RAC2 {GTP}:NCF2 {phosphorylated}:NCF1 {phosphorylated}) {active} [microglia] (PMID 23349115, 12867501)
314. L-glutamate => L-glutamate [astrocyte] (transport; catalysed by SLC1A3 [astrocyte], SLC1A2 [astrocyte]; inhibited by ROS; PMID 25199950, 24597893)
315. L-glutamate [microglia] => L-glutamate (transport; catalysed by SLC7A11 [microglia]; PMID 24597893, 22079587)
316. L-glutamate activates NMDA receptor [neuron] (PMID 24597893, 22079587)
317. L-glutamate activates AMPA receptor [neuron] (PMID 22079587)
318. NMDA receptor [neuron] activates excitotoxicity [neuron] (PMID 24597893)
319. AMPA receptor [neuron] activates excitotoxicity [neuron] (PMID 22079587)
320. NOS2 [astrocyte] activates nitric oxide [astrocyte] (PMID 11463332)
321. nitric oxide [astrocyte] => nitric oxide (transport; PMID 20303880)
322. cysteine => cysteine [microglia] (transport; catalysed by SLC7A11 [microglia]; PMID 24597893, 22079587)
323. cysteine inhibits glutathione biosynthesis [astrocyte] (PMID 24597893)
324. glutathione biosynthesis [astrocyte] activates glutathione (PMID 24597893)
325. RAC2 {GDP} [microglia] => RAC2 {GTP} [microglia] (PMID 22503440, 21232086)
326. Angiotensin II activates AGTR1 [microglia] (PMID 27167199, 25377425)
327. activated microglia M1 [resting microglia] => resting microglia M0 (catalysed by IL10 [microglia], IL13 [microglia]; PMID 16081203)
328. TF TFEB (TFE3:TFEC:TFEB {active}:MITF) {active} [nucleus] may activate NPC1 mRNA [nucleus] (PMID 25750174)
329. TF TFEB (TFE3:TFEC:TFEB {active}:MITF) {active} [nucleus] may activate LAMP2 mRNA [nucleus] (PMID 25750174)
330. LAMP2 mRNA [nucleus] activates CMA [nucleus] (PMID 25276349)
331. LRRK2 {mutated T2379M} [microglia] inhibits LRRK2 {active} [microglia] (PMID 22012435, 22594666, 21983832)
332. PTK2 {phosphorylated at Y397, active} [microglia] => PTK2 [microglia] (catalysed by LRRK2 {mutated G2019S, active} [microglia]; PMID 26365310)
333. SNCA activates AGTR1 [microglia] (PMID 29987762)
334. SNCA activates brain renin-angiotensin system (PMID 29987762)
335. brain renin-angiotensin system activates AGTR1 [microglia] (PMID 29987762)
336. PTK2 {phosphorylated at Y397, active} [microglia] activates cell migration [microglia] (PMID 26365310)
337. LRRK2 {mutated R1441G} [microglia] may activate microglia cell mediated neurotoxicity [microglia] (PMID 22342962)
338. LRRK2 {mutated R1441G} [microglia] activates LRRK2 {active} [microglia] (PMID 22342962)
339. SYK [resting microglia] + TREM2 [resting microglia] + TYROBP [resting microglia] => TYROBP:TREM2:SYK {active} (catalysed by TREM2 ligands (APOE:HSPD1) [apoptotic neuron]; PMID 19457124, 19302484)
340. TYROBP:TREM2:SYK {active} activates resting microglia M0 (PMID 21956652, 23386811, 15728241, 19302484)
341. NR4A2 [nucleus] inhibits TF NFKB (RELA:NFKB1) {active} [nucleus] (PMID 19345183, 19345186, 20303880)
342. DRD2:dopamine [microglia] inhibits cytokine production involved in inflammatory response [microglia] (PMID 25594175)
343. TREM2 [resting microglia] activates activated microglia M1 [resting microglia] (PMID 28189343)
344. activated microglia M1 [resting microglia] => activated microglia M2 (requires SHH [microglia]; PMID 28627590)
345. activated microglia M1 [resting microglia] => activated microglia M2 (requires fasudil [resting microglia]; PMID 25908255)
346. glycyrrhizin inhibits HMGB1 (PMID 26921471)
347. AGER {active} [microglia] => AGER {active} [microglia] (catalysed by Neuromelanin C1q complex (complement C1q (C1QA):neuromelanin), advanced glycation end-products, HMGB1, S100B; PMID 22386596, 19840553, 23169921)
348. MAC-1 (ITGB2:ITGAM) {active} [microglia] => MAC-1 (ITGB2:ITGAM) {active} [microglia] (catalysed by C3, SNCA, HMGB1, APP, Neuromelanin C1q complex (complement C1q (C1QA):neuromelanin); PMID 22386596, 22503440, 19840553, 21343881, 21248133)
349. HMGB1 activates AGER {active} [microglia] (PMID 26921471)
350. HMGB1 activates TLR2 [microglia] (PMID 19840553)
351. AGER {active} [microglia] activates microglia cell mediated neurotoxicity [microglia] (PMID 26921471)
352. AGER {active} [microglia] => phagocytosis [microglia] (catalysed by MAC-1 (ITGB2:ITGAM) {active} [microglia]; PMID 22386596)
353. AGER {active} [microglia] activates MAPK cascade [microglia] (PMID 12631585, 22082983)
354. AGER {active} [microglia] activates NFkB cascade [microglia] (PMID 22227007)
355. MAC-1 (ITGB2:ITGAM) {active} [microglia] activates phagocytosis [microglia] (PMID 20721346, 19302484)
356. MAC-1 (ITGB2:ITGAM) {active} [microglia] activates NFkB cascade [microglia] (PMID 21248133)
357. MAC-1 (ITGB2:ITGAM) {active} [microglia] activates PI3K cascade [microglia] (PMID 22503440, 21232086)
358. glucocorticoid [resting microglia] + NR3C1 [resting microglia] => NR3C1:glucocorticoid [resting microglia] (association; PMID 21467220)
359. BHBA activates HCAR2 [microglia] (PMID 25595674)
360. HCAR2 [microglia] inhibits NFkappaB cascade [microglia] (PMID 25595674)
361. rosiglitazone [nucleus] activates PPARG [nucleus] (PMID 25907448)
362. PPARG [nucleus] inhibits NFkB cascade [microglia] (PMID 25907448)
363. fasudil [neuronal stem cell] activates neuronal stem cell [neuronal stem cell] (PMID 27590141)
364. neuronal stem cell [neuronal stem cell] activates NFE2L2 [microglia] (PMID 27590141)
365. neuronal stem cell [neuronal stem cell] inhibits GFAP [astrocyte] (PMID 27590141)
366. neuronal stem cell [neuronal stem cell] activates NTF3 (PMID 27590141)
367. neuronal stem cell [neuronal stem cell] activates HMOX1 [ER] (PMID 27590141)
368. neuronal stem cell [neuronal stem cell] inhibits ROCK2 [microglia] (PMID 27590141)
369. NFE2L2 [microglia] activates antioxidant response [microglia] (PMID 25908255)
370. GFAP [astrocyte] activates RELA {phosphorylated at S276} [astrocyte] (PMID 27590141)
371. HMOX1 [ER] activates antioxidant response [microglia] (PMID 25908255)
372. MDG548 [nucleus] activates PPARG [nucleus] (PMID 25907448)
373. fasudil [resting microglia] activates GDNF [resting microglia] (PMID 25908255)
374. fasudil [resting microglia] inhibits GSK3B {phosphorylated at S9} [resting microglia] (PMID 25908255)
375. fasudil [resting microglia] inhibits NOS2 [resting microglia] (PMID 25908255)
376. fasudil [resting microglia] activates ARG1 [resting microglia] (PMID 25908255)
377. fasudil [resting microglia] inhibits CYBB [resting microglia] (PMID 25908255)
378. fasudil [resting microglia] inhibits activated microglia M1 [microglia] (PMID 25908255)
379. NOS2 [resting microglia] activates oxidative stress [microglia] (PMID 25908255)
380. CYBB [resting microglia] activates oxidative stress [microglia] (PMID 25908255)
381. SNCA activates TLR2 [microglia] (PMID 23383169, 17166628)
382. SNCA activates TLR4:TICAM1 [microglia] (PMID 25522431)
383. SNCA activates TLR4 [microglia] (PMID 24927544, 23108585)
384. SNCA activates TLR2:TICAM1 [microglia] (PMID 25522431)
385. SNCA => SNCA [astrocyte] (catalysed by phagocytosis [astrocyte]; PMID 20071342)
386. SNCA [astrocyte] activates astrocyte activation [astrocyte] (PMID 20071342)
387. astrocyte activation [astrocyte] activates MMP9 (PMID 20071342)
388. astrocyte activation [astrocyte] activates chemokines (CCL2:CXCL1:CCL20:CX3CL1) (PMID 20071342)
389. astrocyte activation [astrocyte] activates VCAM1 [astrocyte] (PMID 20071342)
390. astrocyte activation [astrocyte] activates TNF [astrocyte] (PMID 20071342)
391. astrocyte activation [astrocyte] activates IL6 [astrocyte] (PMID 20071342)
392. astrocyte activation [astrocyte] activates MMP3 (PMID 20071342)
393. astrocyte activation [astrocyte] activates IL1B [astrocyte] (PMID 20071342)
394. astrocyte activation [astrocyte] activates FASLG [astrocyte] (PMID 20071342)
395. astrocyte activation [astrocyte] activates ICAM1 [astrocyte] (PMID 20071342)
396. MMP9 activates cell migration (PMID 20071342)
397. chemokines (CCL2:CXCL1:CCL20:CX3CL1) activates cell chemotaxis (PMID 20071342)
398. VCAM1 [astrocyte] activates cell migration (PMID 20071342)
399. TNF [astrocyte] => TNF (transport; PMID 20303880)
400. IL6 [astrocyte] => IL6 (transport; PMID 20071342)
401. MMP3 activates cell migration (PMID 20071342)
402. IL1B [astrocyte] => IL1B {active} (transport; PMID 20303880)
403. FASLG [astrocyte] => FASLG (transport; PMID 20303880)
404. ICAM1 [astrocyte] activates cell migration (PMID 20071342)
405. MPTP [astrocyte] activates GFAP [astrocyte] (PMID 27590141)
406. fibril (SNCA) => fibril (SNCA) [astrocyte] (catalysed by phagocytosis [astrocyte]; PMID 20071342)
407. fibril (SNCA) [astrocyte] activates astrocyte activation [astrocyte] (PMID 20071342)
408. fibril (SNCA) activates TLR2 [microglia] (PMID 23383169)
409. fibril (SNCA) activates TLR4 [microglia] (PMID 23108585)
410. fibril (SNCA) activates TLR2 [microglia] (PMID 26272943)
411. chemokines (CCL2:CCL4:CCL3:CXCL2:CXCL1) [microglia] => chemokines (CCL3:CXCL1:CXCL2:CCL2:CCL4) (transport; PMID 16081203)
412. chemokines (CCL3:CXCL1:CXCL2:CCL2:CCL4) activates cell chemotaxis (PMID 16081203)
413. insulin resistance [microglia] activates GLRX [microglia] (PMID 27224303)
414. MYD88 [microglia] => MYD88 Homodimer (MYD88) [microglia] (PMID 25969543)
415. MPP+ activates ACE (PMID 24184050)
416. estrogen activates AGTR2 [microglia] (PMID 20580712)
417. estrogen inhibits angiotensin type I receptor activity [microglia] (PMID 23774254)
418. estrogen inhibits ACE (PMID 20580712)
419. estrogen inhibits AGTR1 [microglia] (PMID 20580712)
420. SNCA:CD36 => SNCA:CD36 [microglia] (transport; catalysed by CD36 [activated microglia M2]; inhibited by amphiphilic macromolecules [activated microglia M2]; PMID 2773670)
421. SNCA:SRA1 [activated microglia M2] => SRA1:SNCA [microglia] (transport; catalysed by SRA1 [activated microglia M2]; inhibited by amphiphilic macromolecules [activated microglia M2]; PMID 2773670)
422. amphiphilic macromolecules [activated microglia M2] inhibits CD36 [activated microglia M2] (PMID 2773670)
423. amphiphilic macromolecules [activated microglia M2] inhibits SRA1 [activated microglia M2] (PMID 2773670)
424. SNCA:CD36 [microglia] => CD36 : SNCA protofibril (protofibril (SNCA):CD36) [microglia] (PMID 2773670)
425. CD36 : SNCA protofibril (protofibril (SNCA):CD36) [microglia] activates activated microglia M1 [microglia] (PMID 2773670)
426. SRA1:SNCA [microglia] => SRA1 : SNCA protofibril (SRA1:protofibril (SNCA)) [microglia] (PMID 2773670)
427. SRA1 : SNCA protofibril (SRA1:protofibril (SNCA)) [microglia] activates activated microglia M1 [microglia] (PMID 2773670)
428. CD36 [activated microglia M2] + SNCA [activated microglia M2] => SNCA:CD36 (association; PMID 27736702)
429. SRA1 [activated microglia M2] + SNCA [activated microglia M2] => SNCA:SRA1 [activated microglia M2] (association; PMID 27736702)
430. captopril inhibits ACE (PMID 24184050)
431. ADORA2A [microglia] activates PI3K cascade [microglia] (PMID 16518376)
432. TLR9 [microglia] inhibits NR4A1 [microglia] (PMID 27889907)
433. purmorphamine [activated microglia M2] activates SHH [microglia] (PMID 28627590)
434. SHH [microglia] activates PI3K cascade [microglia] (PMID 28627590)
435. SHH [microglia] inhibits NR4A2 [microglia] (PMID 28627590)
436. telmisartan inhibits AGTR1 [microglia] (PMID 22356806)
437. LPS activates TLR4 [microglia] (PMID 24682598)
438. LPS activates TLR4 [microglia] (PMID 17203472, 22302802, 18504291, 24927544, 20303880)
439. fasudil inhibits TLR2 [microglia] (PMID 25908255)
440. APP activates TLR4 [microglia] (PMID 19840553)
441. protofibril (SNCA) activates TLR1:TLR2 heterodimer (TLR1:TLR2) [microglia] (PMID 25969543)
442. TLR1:TLR2 heterodimer (TLR1:TLR2) [microglia] activates MYD88 Homodimer (MYD88) [microglia] (PMID 25969543)
443. complement C1q (C1QA) + neuromelanin => Neuromelanin C1q complex (complement C1q (C1QA):neuromelanin) (association; PMID 21343881)
444. neuron death activates neuromelanin (PMID 12631585)
445. glucocorticoid [resting microglia] => glucocorticoid [resting microglia] (transport; PMID 21467220)

Genes: CCL3, CXCL1, CXCL2, CCL2, CCL4, TNF, FADD, TNFRSF1A, TRADD, P2RX7, NR3C1, NFKB1, PLXNA1, NRP1, NFATC1, NFATC3, SNCA, NFATC2, FAS, CCL20, CX3CL1, CYBA, CYBB, IRF1, RIPK1, TRAF2, C1QA, IFNGR2, IFNGR1, JAK2, JAK1, TRAF6, IL1B, IL1R1, MYD88, IRAK4, ITGB2, ITGAM, CASP8, RELA, IKBKB, CHUK, NRON, LRRK2, TFE3, TFEC, TFEB, MITF, TLR1, TLR2, DRD2, TICAM1, TLR4, MAPK9, MAPK10, MAPK8, NCF2, NCF1, NCF4, TAC1, IFNAR2, IFNAR1, SRA1, CD36, RAC1, RAC2, TYROBP, TREM2, SYK, APOE, HSPD1, RCOR1, EHMT2, NR4A2, NOS2, ARG1, MAPK14, PTPRC, ROCK2, TLR9, IL10, IL13, RHOA, PTGS2, PRKCD, CASP1, APP, FASLG, MMP3, IL6, HMGB1, CD200, TLR3, MAPK7, NFE2L2, ICAM1, PPARG, IGF1, FYN, PTK2, P2RY6, HCAR2, GLRX, NGF, CD200R1, GDNF, C3, IL18, GFAP, IGF1R, FOXA2, AGTR1, IFNG, SEMA3A, CD14, MPO, AGER, STAT3, S100B, CX3CR1, ADORA2A, LAMP2, AGTR2, SLC7A11, ACE, AGT, SLC1A3, CD22, CD68, NLRP3, SRC, MAP3K7, SLC1A2, IRF7, MMP9, GSK3B, VCAM1, TGFB1, HMOX1, SIRPA, NTF3, SOCS3, SOD1, SOCS1, PPP1R12A, CD47, NPC1, BDNF, IL4, NR4A1, SHH, TAT

Small molecules and drugs: glucocorticoid, neuromelanin, dopamine, glutathione, LPS, estrogen, Angiotensin II, apocynin, fasudil, prostaglandin E2, ROS, K+, O2, amphiphilic macromolecules, Ca2+, Na+, peroxynitrite, L-glutamate, hydrogen peroxide, MPTP, ADP, NADP(+), naringin, telmisartan, nitric oxide, nitrite, nitrite radical, H+, cysteine, substance P, Cl-, MPP+, L-Arg, superoxide, MDG548, advanced glycation end-products, purmorphamine, hypochloride, citrulline, rosiglitazone, glycyrrhizin, ornithine, captopril, ATP, UDP, rotenone, NADPH, BHBA

Outcomes and processes: glutathione biosynthesis, apoptosis, cytoskeleton organisation, activated microglia M1, MAPK cascade, oxidative stress, hypoxia, inflammatory response, PI3K cascade, neuron projection maintenance, cytokine production, cell migration, phagocytosis, microglia cell mediated neurotoxicity, neuron death, type I IFN signaling, angiotensin type I receptor activity, astrocyte activation, antioxidant response, NFkB cascade, extrinsic apoptotic signalling pathway, neurotrophic activity, NFkappaB cascade, insulin resistance, cell chemotaxis, proliferation, cytokine production involved in inflammatory response, DAMP and PAMP signalling, excitotoxicity, Crohn disease, wound healing, CMA, NFE2L2 cascade, Akt pathway, ERK1 and ERK2 cascade, neurotrophin production, JAK-STAT cascade, brain renin-angiotensin system, ROCK kinase activity, NADPH oxidase activity